Pathway figure: De novo purine synthesis is increased by oncogene activation, promotes pro-tumor cellular activities, and represents a therapeutic liability in HGG
Paper: Clinical targeting of altered metabolism in high grade glioma. Andrew J. Scott, et al. Cancer J. ;27(5):386-394. PMC8480512, F2

Caption: De novo purine synthesis is activated by oncogenic alterations including PTEN deletions and upregulation or mutations in AKT, mTOR, receptor tyrosine kinases (RTKs), and MYC. In the de novo purine synthetic pathway, ribose 5-phosphate (R5P) is activated to phosphoribosyl pyrophosphate (PRPP), allowing the biochemical construction of a purine ring upon the ribose unit to form inosine monophosphate (IMP). IMP can be converted to adenylosuccinate (S-AMP) and then adenosine monophosphate (AMP) and adenosine triphosphate (ATP). IMP can also be converted to xanthosine monophosphate (XMP) via IMP dehydrogenase (IMPDH) and then guanosine monophosphate (GMP) and guanosine triphosphate (GTP). In non-malignant brain tissue, purines are produced through salvage synthesis, in which free nitrogenous bases are conjugated to PRPP. Increased purine levels in HGGs promote stemness, tumor growth, ribosomal biogenesis, and DNA repair and subsequent therapeutic resistance. Purine synthesis can be pharmacologically targeted using mycophenolate mofetil (MMF/CellCept®), which is converted to mycophenolic acid (MPA) in the liver. MPA inhibits IMPDH to suppress purine synthesis and gliomagenesis in preclinical models. Figure created with BioRender.
